Organism: Homo sapiens
Source: HumanCellMap, localization

Members (311):
AFTPH, AKAP10, ANKH, ANKRD27, ANKS6, AP1AR, AP1B1, AP1G1, AP1M1, AP2B1, AP2M1, AP3B1, AP3D1, AP3S1, AP3S2, AP4E1, APBB1, APBB2, APPL1, APPL2, ARFGEF1, ARFGEF2, ARFGEF3, ARFIP1, ARHGEF10, ARL13B, ARL3, ATG2A, ATG4C, ATP11C, ATP13A2, ATP13A3, ATP6V1B2, ATP6V1H, ATP7B, ATP8A1, ATP9A, AVL9, BLOC1S6, BLTP3A, BLTP3B, BNIP2, BORCS5, BORCS6, C9orf72, CLCN7, CLEC16A, CLINT1, COLEC12, CPD
CRACR2A, DAPK1, DCTN6, DENND4C, DENND5B, DENND6A, DIAPH2, DMXL1, DMXL2, DNAJC13, DTNBP1, ECE1, EEA1, EHD4, ELAPOR2, EPN2, EVI5, EVI5L, EXOC1, EXOC2, EXOC3, EXOC5, EXOC6, EXOC6B, EXOC7, FAM135A, FAM219B, FAM234B, FAM91A1, FCGRT, FHIP1A, FHIP1B, FYCO1, GDI1, GPR155, GPRC5A, GPRC5C, GRINA, GRIPAP1, HACE1, HEATR5A, HEATR5B, HEG1, HPS3, HTT, IGF2R, IKBKB, INPP5F, KIAA0319L, KIAA1549
KIF16B, KIF1A, KXD1, LAMTOR1, LAMTOR2, LMBRD2, LMTK2, LNPEP, LRBA, LRP2, LRP4, LRP8, MFSD12, MFSD8, MICALL1, MIOS, MRC2, MTMR6, MYO5A, MYO5B, NBEA, NBEAL1, NBEAL2, NCOA7, NDE1, NHERF1, NIPAL3, NISCH, NPC1, NR3C1, OCRL, OSBPL10, OSBPL11, OSBPL9, OSTM1, OXR1, PALD1, PI4K2A, PI4KB, PICALM, PIK3C2B, PIK3C3, PIK3R4, PIKFYVE, PIP4P1, PLD1, PLEKHA8, PLEKHM1, PLEKHM2, PLEKHM3
PODXL2, PPP1R21, PPP1R37, PRKAA1, PRKAA2, PRKAB1, PRKAG1, PRKD3, PTCH1, PTPN9, PTPRJ, RAB11FIP1, RAB11FIP2, RAB11FIP3, RAB11FIP5, RAB13, RAB3IL1, RAB3IP, RAB4B, RAB5C, RAB9A, RABEP1, RABGAP1, RABGAP1L, RABGEF1, RABL6, RALGAPA2, RALGAPB, RAP2A, RBSN, RILPL1, RMND5A, RNFT1, RPS6KC1, RPTOR, RRAGA, RRAGB, RRAGC, RRAGD, RUBCN, RUFY1, RUFY2, RUFY3, SCAMP1, SCAMP2, SCAMP3, SCARA3, SCHIP1, SCYL2, SEMA4C
SFT2D2, SH3BP5, SH3GL3, SH3GLB1, SLC11A2, SLC12A4, SLC12A6, SLC1A1, SLC20A2, SLC26A11, SLC2A13, SLC30A3, SLC30A4, SLC35F2, SLC38A9, SLC9A7, SMAP2, SMO, SNAPIN, SNX1, SNX12, SNX13, SNX14, SNX17, SNX2, SNX27, SNX29, SNX3, SNX30, SNX5, SNX6, SNX7, SPAG9, SPG11, SPG21, SPIRE2, SPNS1, SPRY1, SPRY4, STARD3, STK11IP, STX10, STX12, STX3, STX6, STX7, STX8, SV2A, SZT2, TBC1D1
TBC1D12, TBC1D22B, TBC1D23, TBC1D5, TBC1D9, TBC1D9B, TECPR2, TFRC, TJAP1, TM7SF3, TMEM102, TMEM106B, TMEM184B, TMEM184C, TMEM192, TPD52, TPD52L1, TPD52L2, TPRA1, TRAPPC10, TRAPPC8, TRAPPC9, TSC1, TSC2, TSPAN10, USP32, VAC14, VAMP4, VAMP7, VAMP8, VAT1, VIPAS39, VPS11, VPS13C, VPS16, VPS18, VPS33A, VPS33B, VPS45, VPS50, VPS51, VPS53, VPS8, VTI1A, VTI1B, WASHC2C, WASHC4, WDFY3, WDR11, WDR24
WDR44, WDR59, WDR7, WDR81, WDR91, YKT6, ZDHHC2, ZDHHC20, ZFYVE16, ZFYVE26, ZFYVE9

Category: lysosome